Candidate Mus musculus genes, from OCR of the figure and alias matching: am, tor, Ott

Caption: Schematic illustration of activated calcium‐related signalling pathways and mechanosensitive transduction pathways that promote osteogenesis in the presence of piezoelectric material and incorporated mechanical stimuli. Calcium‐sensing receptor (CaSR) can perceive the elevated Ca2+ concentration near a negatively charged piezoelectric material surface and activate phospholipase C (PLC) via the binding of heterotrimeric G‐protein Gq/11. [ 294 ] Inositol‐1,4,5‐triphosphate (IP3), product of the hydrolysed intramembrane phosphatidylinositol‐4,5‐bisphosphate (PIP2) mediated by PLC enzyme, can bind to IP3R (IP3 receptor) and stimulate the release of Ca2+ from endoplasmic reticulum.[ 294 ] The electrical charge generated on piezoelectric material surface under the stimulation of mechanical loading and ultrasound can trigger the depolarization of cytomembrane, leading to the influx of Ca2+ via opened voltage‐gated calcium channel (VGCC).[ 32, 35, 189 ] The opening of mechanosensitive calcium channel Piezo1 can also contribute to the elevation of intracellular Ca2+ concentration when subjected to external mechanical stimulation.[ 297 ] The increased intracellular Ca2 + concentration can promote osteogenesis via calmodulin (CaM)/ calcineurin (CaN) pathway,[ 298 ] CaM/CaM‐dependent kinase II (CaMKII) pathway, and p38 MAPK pathway,[ 187, 299, 300 ] see text for details. Also, mechanical stimulation can activate mechanosensitive cascades, including integrin/FAK/extracellular signal‐regulated kinase (ERK1/2) pathway, that ultimately enhances the transcriptional activity of Runx2,[ 301, 302, 303 ] while the FAK/class IIa histone deacetylases (HDACs) pathway can be interfered by fluid shear stress, resulting in the enhanced translocation activity of class IIa HDACs into the nucleus and the suppressed expression of sclerostin (Sost).[ 304 ] Phosphoinositide 3‐kinase (PI3K)/Akt/mammalian target of rapamycin (mTOR) pathway is another integrin‐dependent pathway that can regulate the expression of several osteogenesis‐related markers.[ 305, 306 ]
Paper: Piezoelectric Biomaterials for Bone Regeneration: Roadmap from Dipole to Osteogenesis. Xiyao Ni, et al. Adv Sci (Weinh). 2025 Aug;12(32). PMC12407349, F11
Pathway figure: Activated calcium‐related signalling pathways and mechanosensitive transduction pathways that promote osteogenesis in the presence of piezoelectric material and incorporated mechanical stimuli
